Organism: Mus musculus
Source: TRRUST v2
Content: regulatory links found by sentence-based text mining and checked by hand

Repressed targets (2):
- Dsg4 (desmoglein 4): PMID 19683850
- Spi1 (Spi-1 proto-oncogene): PMID 18076876

Targets, direction not stated (1):
- Foxq1 (forkhead box Q1): PMID 16835220

Transcription factor: Hoxc13 (homeobox C13)
